Interplay between HPV-infected keratinocytes and the local immune microenvironment critically influences cervical carcinogenesis.HPV suppresses inflammatory signaling in the host keratinocyte
Immune deviation and cervical carcinogenesis. Sigrun Smola. Papillomavirus Res. 2019 Jun;7:164-167. PMC6477167, Fig. 1

The interplay between HPV-infected keratinocytes and the local immune microenvironment critically influences cervical carcinogenesis.HPV suppresses inflammatory signaling in the host keratinocyte. Subsequent low epithelial cytokine and chemokine production prevents Langerhans cell recruitment allowing viral immune escape and persistence. At the transition from precancerous lesions to invasive cancer, the IL-6 cytokine plays a pivotal role for chronic stromal inflammation and immune deviation. Monocytes with an activated IL-6/STAT3 signaling pathway accumulate via autocrine CCL2 chemokine induction. These myeloid cells produce high amounts of MMP-9, a matrix-metalloproteinase promoting tumorigenesis and they can express the immune checkpoint ligand PD-L1 that suppresses cytotoxic T cell activity. On the other hand, stromal fibroblasts respond to IL-6 with C/EBPβ activation. One consequence is the production of CCL20, a chemokine attracting Th17 cells. Another consequence of fibroblast C/EBPβ signaling is the secretion of IL-1β, which induces IL-23 in dendritic cells leading to Th17 expansion further fueling inflammation. At the same time IL-6 suppresses NF-κB activity in dendritic cells, thereby impairing their CCR7-dependent migration to lymph node homing chemokines as well as their IL-12 production, which may contribute to the Th2 shift observed in vivo.

Text mining of the figure suggests these Homo sapiens genes: CCL20, IL1B, CCL2, CD4, CCR7, IL18
